Level of organisation: Cellular
Cell type: eukaryotic cell
Component: process cell proliferation (GO:0008283), action increased
Upstream events: N/A, Unknown
Downstream events: Hyperplasia, Hyperplasia

Name: Proliferation, Cell proliferation in the absence of cytotoxicity
Key event 57, AOP-Wiki

Part of:
- Uncharacterized liver damage leading to hepatocellular carcinoma (AOP 1, as key event)